Reaction class: C1b-C2a:X-*:C1c-C2c; C1c-C2c:*-*:C1b+C8y+C8y-C2a+C8y+C8y
KEGG reaction class RC01352 (atom-type changes at the reaction centre, the different atoms and the matched atoms)

[Substrate-product pairs]
- 1-Chloro-2,2-bis(4'-chlorophenyl)ethane / unsym-Bis(4'-chlorophenyl)ethylene

[Reactions]
- 1-Chloro-2,2-bis(4'-chlorophenyl)ethane <=> unsym-Bis(4'-chlorophenyl)ethylene + Hydrochloric acid (R05385)
